Cyclic GMP
Canis lupus familiaris, Comparative Toxicogenomics Database, MeSH D006152

Effects on cell and tissue processes:
- Cyclic GMP results in increased vasodilation, in Lung, Blood Vessels (PMID 1328139)
- Halothane inhibits the reaction [Nitroprusside promotes the reaction [Cyclic GMP results in increased vasodilation]], in Lung, Blood Vessels (PMID 1328139)
- Nitroprusside promotes the reaction [Cyclic GMP results in increased vasodilation], in Lung, Blood Vessels (PMID 1328139)
